LPS core biosynthesis in Xanthomonas oryzae pv. oryzae (strain PXO99A)

Class: Bacterial outer membrane biogenesis

Member: 3-deoxy-D-manno-octulosonic acid kinase, gene kdkA (PXO_02451), UniProt B2SLU1, EC 2.7.1.166
  an alpha-Kdo-(2->6)-lipid IVA + ATP = a 4-O-phospho-alpha-Kdo-(2->6)-lipid IVA + ADP + H(+) [RHEA:74271]
  Location: Cell inner membrane; Peripheral membrane protein; Cytoplasmic side
  Evidence for the pathway: by sequence model
